Organism: Streptococcus equi subsp. equi (strain 4047)

Member: Phosphatidylglycerol--prolipoprotein diacylglyceryl transferase, gene lgt (SEQ_1537), UniProt C0M7Z3, EC 2.5.1.145
  L-cysteinyl-[prolipoprotein] + a 1,2-diacyl-sn-glycero-3-phospho-(1'-sn-glycerol) = an S-1,2-diacyl-sn-glyceryl-L-cysteinyl-[prolipoprotein] + sn-glycerol 1-phosphate + H(+) [RHEA:56712]
  Location: Cell membrane; Multi-pass membrane protein
  Evidence for the pathway: by sequence model

Pathway: lipoprotein biosynthesis (diacylglyceryl transfer) (protein modification) in Streptococcus equi subsp. equi (strain 4047).
